MNXR102332: Phosphatidylinositol 4,5-bisphosphate nuclear transport (diffusion)

Reaction: Phosphatidylinositol 4,5-bisphosphate (Homo sapiens) [side 1] = Phosphatidylinositol 4,5-bisphosphate (Homo sapiens) [side 2]
Mass and charge balanced. Transport between compartments.
Compounds:
- Phosphatidylinositol 4,5-bisphosphate (Homo sapiens) (MNXM1106035; biggM:pail45p_hs), C11H14O19P3*2, charge -5, SMILES [*]C(=O)OC[C@H](COP(=O)([O-])O[C@@H]1[C@H](O)[C@H](O)[C@@H](OP(=O)([O-])[O-])[C@H](OP(=O)([O-])[O-])[C@H]1O)OC([*])=O

The same reaction in each source database:
- BiGG PAIL45P_HStn (Phosphatidylinositol 4,5-bisphosphate nuclear transport (diffusion)): Phosphatidylinositol 4,5-bisphosphate (Homo sapiens) [nucleus] = Phosphatidylinositol 4,5-bisphosphate (Homo sapiens) [cytosol]
